bile acids 7-O epimerization (MetaCyc pathway; reactions matched in BKMS-react)

- 7alpha-hydroxysteroid dehydrogenase (EC 1.1.1.159) [Homo sapiens HSD17B10; Mus musculus Hsd17b10; Escherichia coli K-12 hdhA]; 3alpha-hydroxysteroid 3-dehydrogenase (Si-specific) (EC 1.1.1.50): cholate + NAD+ = 3alpha,12alpha-dihydroxy-7-oxo-5beta-cholan-24-oate + NADH + H+
   note: natural substrates
   ids: KEGG R02792; MetaCyc 7-ALPHA-HYDROXYSTEROID-DEH-RXN; SABIO-RK 2666; BRENDA BR29224
- 7alpha-hydroxysteroid dehydrogenase (EC 1.1.1.159) [Homo sapiens HSD17B10; Mus musculus Hsd17b10; Escherichia coli K-12 hdhA]: chenodeoxycholic acid + NAD+ = 3alpha-hydroxy-7-oxo-5beta-cholan-24-oic acid + NADH
   note: natural substrates
   ids: MetaCyc RXN-16033; SABIO-RK 9929; BRENDA BS187367_WOP
- 7alpha-hydroxysteroid dehydrogenase (EC 1.1.1.159) [Homo sapiens HSD17B10; Mus musculus Hsd17b10; Escherichia coli K-12 hdhA]; 7beta-hydroxysteroid dehydrogenase (NADP+) (EC 1.1.1.201) [Homo sapiens HSD11B1; Mus musculus Hsd11b1]: 3alpha,7beta,12alpha-trihydroxy-5beta-cholanoic acid + NADP+ = 3alpha,12alpha-dihydroxy-7-keto-5beta-cholanoic acid + NADPH
   note: natural substrates
   ids: MetaCyc RXN-11470; SABIO-RK 9876; BRENDA BS187676,BS450975
- 7beta-hydroxysteroid dehydrogenase (NADP+) (EC 1.1.1.201) [Homo sapiens HSD11B1; Mus musculus Hsd11b1]: 7-ketolithocholic acid + NADPH + H+ = ursodeoxycholic acid + NADP+
   note: natural substrates
   ids: MetaCyc RXN-16034; BRENDA BS425840
Gene names in square brackets are Swiss-Prot proteins with that EC number.